MNXR205914: reaction in the MetaNetX namespace

Reaction: 1-Docosapentenoylglycerophosphocholine (Delta 4, 7, 10, 13, 16), Sn1-Lpc (22:5)-W6 (MNXM1560711) + cholesterol ester (MNXM1564118) = Phosphatidylcholine (MNXM1564056) + cholesterol (MNXM726122)
Not balanced or not checked.
Compounds:
- 1-Docosapentenoylglycerophosphocholine (Delta 4, 7, 10, 13, 16), Sn1-Lpc (22:5)-W6 (MNXM1560711; vmhM:pcholn2254_hs), C30H53NO7P, charge 1, SMILES CCCCCC=CCC=CCC=CCC=CCC=CCCC(=O)OCC(O)COP(=O)(O)OCC[N+](C)(C)C
- cholesterol ester (MNXM1564118; vmhM:xolest2_hs), C28H45O2*, charge 0, SMILES [*]C(=O)O[C@H]1CC[C@@]2(C)C(=CC[C@H]3[C@@H]4CC[C@H]([C@H](C)CCCC(C)C)[C@@]4(C)CC[C@@H]32)C1
- Phosphatidylcholine (MNXM1564056; vmhM:pchol_hs), C10H18NO8P*2, charge 0, SMILES [*]C(=O)OCC(COP(=O)([O-])OCC[N+](C)(C)C)OC([*])=O
- cholesterol (MNXM726122; chebi:16113), C27H46O, charge 0, SMILES CC(C)CCC[C@@H](C)[C@H]1CC[C@H]2[C@@H]3CC=C4C[C@@H](O)CC[C@]4(C)[C@H]3CC[C@]12C

The same reaction in each source database:
- VMH LCAT38e: cholesterol + Phosphatidylcholine => cholesterol ester + 1-Docosapentenoylglycerophosphocholine (Delta 4, 7, 10, 13, 16), Sn1-Lpc (22:5)-W6
